Kinetic measurements of one enzymatic reaction
Homo sapiens:
  - forward direction; rate law Michaelis-Menten; Km(Rosmarinate) 4.43e-05 ± 1.2e-05 M, concentration(Rosmarinate) 4e-06 to 0.0004 M, Vmax/Km(Rosmarinate) 8.65e-05 ± 1.652e-05 l g^-1 s^-1, Vmax 3.7e-09 ± 5.1e-10 mol s^-1 g^-1

Reaction: O2 + Rosmarinate + NADPH + H+ <-> H2O + Unknown + NADP+ (SABIO-RK)